L 365260
Rattus norvegicus, Comparative Toxicogenomics Database, MeSH C058121

Effects on cell and tissue processes:
- L 365260 inhibits the reaction [Sincalide inhibits the reaction [Morphine results in decreased positive regulation of long-term synaptic potentiation]], in Dentate Gyrus, Neurons (PMID 24309294)
- L 365260 inhibits the reaction [Sincalide results in increased positive regulation of long-term synaptic potentiation], in Dentate Gyrus, Neurons (PMID 24309294)
